MNXR183106: reaction in the MetaNetX namespace

Reaction: UDP (MNXM1102128) + (Gal)3 (Glc)1 (GlcNAc)3 (Cer)1 (MNXM163980) = UDP-N-acetyl-alpha-D-glucosamine (MNXM1104529) + nLc6Cer (MNXM4137)
Not balanced or not checked.

The same reaction in each source database:
- ModelSEED rxn39642: UDP-N-acetylglucosamine + nLc6Cer = UDP + (Gal)3(Glc)1(GlcNAc)3(Cer)1
